iRM23NL: Genome-scale metabolic model of Rothia mucilaginosa DSM20746 (BioModels MODEL2310240001): Carbon fixation pathways in prokaryotes
Organism: Rothia mucilaginosa ATCC 25296
9 reactions and 7 genes.

- Acetyl-CoA + ATP + Bicarbonate => ADP + H+ + Malonyl CoA + Phosphate in the cytosol. Acetyl-CoA carboxylase (EC 6.4.1.2), no gene assigned. Rhea 11308, 11309; KEGG R00742; MetaNetX MNXR95219.
- Acetate + ATP <=> Acetyl phosphate + ADP in the cytosol. Acetate kinase (EC 2.7.2.1, 2.7.2.15), encoded by ROTMU0001_RS01130. Rhea 11352, 11353; KEGG R00315; MetaNetX MNXR95269.
- ATP + Formate + 5,6,7,8-Tetrahydrofolate => 10-Formyltetrahydrofolate + ADP + Phosphate in the cytosol. Formate-tetrahydrofolate ligase (EC 6.3.4.3), encoded by ROTMU0001_RS06470. Rhea 20221, 20222; KEGG R00943; MetaNetX MNXR99672.
- H2O + 5,10-Methenyltetrahydrofolate <=> 10-Formyltetrahydrofolate + H+ in the cytosol. Methenyltetrahydrofolate cyclohydrolase (EC 1.5.1.15, 3.5.4.9), encoded by ROTMU0001_RS06470. Rhea 23700, 23701; KEGG R01655; MetaNetX MNXR101748.
- L-Malate + NAD+ <=> H+ + NADH + Oxaloacetate in the cytosol. Malate dehydrogenase (EC 1.1.1.299, 1.1.1.37), encoded by ROTMU0001_RS07830 or cas3g [ROTMU0001_RS00590]. Rhea 21432, 21433; KEGG R00342; MetaNetX MNXR101439.
- 5,10-Methylenetetrahydrofolate + NADP+ <=> 5,10-Methenyltetrahydrofolate + NADPH in the cytosol. Methylenetetrahydrofolate dehydrogenase (NADP) (EC 1.5.1.5), encoded by ROTMU0001_RS06470. Rhea 22812, 22813; KEGG R01220; MetaNetX MNXR101749.
- ATP + CoA + Succinate <=> ADP + Phosphate + Succinyl-CoA in the cytosol. Succinyl-CoA synthetase (ADP-forming) (EC 6.2.1.5), encoded by sucC [ROTMU0001_RS03725] and sucD [ROTMU0001_RS03730]. Rhea 17661, 17662; KEGG R00405; MetaNetX MNXR104635.
- H+ + NADPH + Succinyl-CoA <=> CoA + NADP+ + Succinic semialdehyde in the cytosol. Succinyl-coA reductase (NADPH) (EC 1.2.1.76), encoded by ROTMU0001_RS02370. Rhea 26450, 26451; KEGG R09280; MetaNetX MNXR104542.
- ATP + Bicarbonate + Pyruvate => ADP + H+ + Oxaloacetate + Phosphate in the cytosol. Pyruvate carboxylase (EC 6.4.1.1), no gene assigned. Rhea 20844, 20845; KEGG R00344; MetaNetX MNXR102391.

Genes: ROTMU0001_RS01130, ROTMU0001_RS06470, ROTMU0001_RS07830, cas3g, ROTMU0001_RS02370, sucC, sucD